SHOC2
Type: protein
Organism: Homo sapiens
Identifier: Q9UQ13
Protein name: Leucine-rich repeat protein SHOC-2

Targets:
- SHOC2 up-regulates MRAS by binding. PMID 10783161
- SHOC2 up-regulates the activity of PPP1CA by binding. PMID 16630891